Compound: 7,12-Decaketide intermediate 1
KEGG compound C18336

Properties:
- Formula: C20H19O9SR

Reactions:
- 3,5,7,9,11,13,15,17,19-Nonaoxo-eicosanoyl-[acp] <=> 7,12-Decaketide intermediate 1 + H2O (R09268, EC 4.2.1.-)
- 7,12-Decaketide intermediate 1 <=> Decaketide tricyclic intermediate (R09350)

Pathways:
- Biosynthesis of type II polyketide backbone (map01056)
- Biosynthesis of type II polyketide products (map01057)
- Metabolic pathways (map01100)
- Biosynthesis of secondary metabolites (map01110)

Modules:
- Type II polyketide backbone biosynthesis, acyl-CoA + malonyl-CoA => polyketide (M00778)

Comment:
- Generic compound in reaction hierarchy

Cross-references:
- PubChem: 124489010
- ChEBI: 81682
